RIMS2
Type: protein
Organism: Homo sapiens
Identifier: Q9UQ26
Protein name: Regulating synaptic membrane exocytosis protein 2

Targets:
- RIMS2 up-regulates the activity of CACNA1D by binding. PMID 28642685
- RIMS2 up-regulates the activity of RAB3A by relocalization. PMID 31679900
- RIMS2 up-regulates the activity of RAB3C by relocalization. PMID 31679900
- RIMS2 up-regulates the activity of UNC13B by relocalization. PMID 31679900